MetR - Enterobacteriales
Enterobacteriales, RegPrecise 3

Biological process: Methionine biosynthesis
Effector: Homocysteine
Regulator family: LysR
Regulator type: Transcription factor
Regulation mode: repressor (activator)
Genomes: Salmonella typhimurium LT2 (8 genes); Yersinia pestis KIM (7 genes); Erwinia carotovora subsp. atroseptica SCRI1043 (9 genes); Photorhabdus luminescens subsp. laumondii TTO1 (6 genes); Klebsiella pneumoniae subsp. pneumoniae MGH 78578 (12 genes); Citrobacter koseri ATCC BAA-895 (11 genes); Serratia proteamaculans 568 (11 genes); Enterobacter sp. 638 (11 genes); Edwardsiella tarda EIB202 (5 genes); Escherichia coli str. K-12 substr. MG1655 (8 genes); Proteus mirabilis HI4320 (9 genes); Erwinia amylovora ATCC 49946 (7 genes)
Most common sites: ATGAGCTTTTTTCAC, GTGAAGGACTTTCAT, ATGAAAGTCCTTCAC, ATGCGCGTCTTTCAT, ATGAGTTTTTTTCAC, GTGAAGGACTCTCAT

Regulated gene orthologs, most conserved first:
- metE (5-methyltetrahydropteroyltriglutamate--homocysteine methyltransferase (EC 2.1.1.14)): 12 of 12 genomes (STM3965, y0442, ECA0181, plu4420, KPN_04325, CKO_00171, Spro_0242, Ent638_3967, ETAE_0142, b3829, PMI3529, EAM_0198)
- luxS (S-ribosylhomocysteine lyase (EC 4.4.1.21) / Autoinducer-2 production protein LuxS): 12 of 12 genomes (STM2817, y0888, ECA3362, plu1253, KPN_03018, CKO_04036, Spro_0848, Ent638_3167, ETAE_2854, b2687, PMI0379, EAM_2633)
- metF (5,10-methylenetetrahydrofolate reductase (EC 1.5.1.20)): 12 of 12 genomes (STM4105, y0304, ECA4244, plu4754, KPN_04239, CKO_03051, Spro_4784, Ent638_4033, ETAE_3485, b3941, PMI2932, EAM_0135)
- metA (Homoserine O-succinyltransferase (EC 2.3.1.46)): 12 of 12 genomes (STM4182, y0013, ECA3992, plu4397, KPN_04394, CKO_03907, Spro_4504, Ent638_0217, ETAE_3190, b4013, PMI2765, EAM_0250)
- metR (Homocysteine-responsive transcriptional regulator of methionine metabolism, LysR family): 11 of 12 genomes (STM3964, y0441, ECA0180, plu4421, KPN_04324, CKO_00170, Spro_0241, Ent638_3968, b3828, PMI3528, EAM_0197)
- metH (5-methyltetrahydrofolate--homocysteine methyltransferase (EC 2.1.1.13)): 10 of 12 genomes (STM4188.S, y0020, ECA3987, KPN_04399, CKO_03902, Spro_4490, Ent638_0222, ETAE_0200, b4019, PMI2758)
- hmp (Flavohemoprotein (Hemoglobin-like protein) (Flavohemoglobin) (Nitric oxide dioxygenase) (EC 1.14.12.17)): 9 of 12 genomes (STM2556, y1321, plu3292, KPN_02877, CKO_00235, Spro_3639, Ent638_3037, b2552, PMI1868)
- glyA (Serine hydroxymethyltransferase (EC 2.1.2.1)): 7 of 12 genomes (STM2555, KPN_02876, CKO_00237, Spro_3638, Ent638_3036, b2551, EAM_2497)
- metE2 (Methionine synthase II, vitamin-B12 independent (EC 2.1.1.14)): 6 of 12 genomes (ECA1113, KPN_01615, CKO_01563, Spro_1044, Ent638_1987, EAM_0952)
- PF08908 (Protein of unknown function DUF1852): 5 of 12 genomes (ECA3125, KPN_02153, CKO_02940, Spro_3175, Ent638_2112)
- metE2-2 (Methionine synthase II, vitamin-B12 independent (EC 2.1.1.14)): 5 of 12 genomes (ECA3126, KPN_02152, CKO_02941, Spro_3176, Ent638_2113)
- metQ2 (Methionine ABC transporter substrate-binding protein): 2 of 12 genomes (KPN_02168, PMI1247)
